Catechol degradation in Pseudomonas putida (Arthrobacter siderocapsulatus)

Class: Aromatic compound metabolism

Member: Ferredoxin, plant-type, gene nahT, UniProt P23263
  Function: Ferredoxins are iron-sulfur proteins that transfer electrons in a wide variety of metabolic reactions.
Member: 2-oxo-3-hexenedioate decarboxylase, gene xylI, UniProt P49155, EC 4.1.1.77
  (3E)-2-oxohex-3-enedioate + H(+) => 2-oxopent-4-enoate + CO2 [RHEA:24260] PMID:2681159
  Cofactors: Mg(2+), Mn(2+)
  Evidence for the pathway: curator inference (PMID:10651637, PMID:2681159)
Member: 2-oxopent-4-enoate hydratase, gene xylJ, UniProt P23107, EC 4.2.1.80
  (2Z)-2-hydroxypenta-2,4-dienoate + H2O => (S)-4-hydroxy-2-oxopentanoate [RHEA:22580] PMID:2681159
  Cofactors: Mg(2+)
  Function: Hydratase involved in catechol metabolism (PubMed:10651637, PubMed:2681159). Part of a complex that catalyzes the conversion of 2-oxohex-3-enedioate to 4-hydroxy-2-oxopentanoate, via the intermediate 2-hydroxypenta-2,4-dienoate (PubMed:10651637, PubMed:2681159). This subunit catalyzes the second step, the conversion of 2-hydroxypenta-2,4-dienoate to 4-hydroxy-2-oxopentanoate (PubMed:10651637, PubMed:2681159). 2-oxopent-4-enoate, the keto form of the substrate, cannot be metabolized efficiently by the enzyme (PubMed:2681159).
  Evidence for the pathway: curator inference (PMID:10651637, PMID:2681159)
Member: Ferredoxin, plant-type, gene xylT, UniProt P23103
  Function: Ferredoxins are iron-sulfur proteins that transfer electrons in a wide variety of metabolic reactions.
